# (E)-Dehydromatricaria ester
KEGG compound C08446
Also called: trans-Dehydromatricaria ester; (E)-2-Decene-4,6,8-triynoic acid methyl ester

## Properties
- Formula: C11H8O2
- Exact mass: 172.0524
- Mol weight: 172.18

## Classification
- Lipids > FA  Fatty acyls > FA07 Fatty esters > FA0710 Short fatty esters

## Cross-references
- CAS: 692-94-4
- PubChem: 10639
- ChEBI: 4366
- LIPIDMAPS: LMFA07010935
- KNApSAcK: C00001280
- NIKKAJI: J1.603.412F J79.788J
